Relations of Homo sapiens anhydroretinol in Recon X, through Pathway Commons
Pathway Commons derived these pairs by rule from the database's reactions. Any PMIDs belong to those reactions, and may not test the pair.

anhydroretinol is produced from retinol [PMID 9581846].
anhydroretinol is used to produce retinol [PMID 9581846].